fumarylacetoacetate (FAA) hydrolase
KEGG ortholog K16171
Symbol: faaH
EC: 3.7.1.2

Reactions catalysed:
- Acetoacetate + Fumarate <=> 4-Fumarylacetoacetate + H2O (R01364)

Pathways:
- Tyrosine metabolism (map00350)
- Styrene degradation (map00643)
- Metabolic pathways (map01100)
- Microbial metabolism in diverse environments (map01120)

Modules:
- Tyrosine degradation, tyrosine => homogentisate (M00044)

Functional classification:
- Enzymes > 3. Hydrolases > 3.7  Acting on carbon-carbon bonds > 3.7.1  In ketonic substances > 3.7.1.2  fumarylacetoacetase

Cross-references:
- COG: COG0179
- GO: 0004334
